HDGFL2 (Homo sapiens): relations recorded in Comparative Toxicogenomics Database
This database curates links between chemicals and genes. Its gene-to-gene pairs are inferred by rule, often only because both genes are linked to the same chemical, so the cited papers may not show a direct effect.

HDGFL2 has its expression controlled by FGF2 [PMID 37664457]; NAT10 [PMID 35877022].
HDGFL2 is affected by 2,2',4,4'-Tetrabromodiphenyl ether [PMID 31675489]; 3,3',5,5'-tetrabromobisphenol A [PMID 31675489]; FR900359 [PMID 37730182]; aflatoxin B1 [PMID 30157460]; bisphenol A [PMID 24552547, 31601247, 31675489, 37567409]; caffeine [PMID 35688186]; coumarin [PMID 35688186]; ivermectin [PMID 32959892]; ribonucleotide; trichostatin A [PMID 28542535]; valproic acid [PMID 29154799].